Pathway figure: Proposed model for I-SMAD-regulated signaling that enhances HSPG expression, cholesterol uptake and HCV entry
Paper: Infection of Hepatocytes with HCV Increases Cell Surface Levels of Heparan Sulfate Proteoglycans, Uptake of Cholesterol and Lipoprotein, and Virus Entry by Upregulating SMAD6 and SMAD7. Fang Zhang, et al. Gastroenterology. ;152(1):257-270.e7. PMC5547743, F7
Automatic matches of the figure's words to Homo sapiens gene names (unchecked): BMP6, BMP7, EGFR, ALK, LDLR, CD81, SMAD7, SMAD6, VLDLR

Caption: A proposed model for I-SMAD-regulated signaling that enhances HSPG expression, cholesterol uptake and HCV entry. HCV entry is mediated by viral binding to HSPGs, LDLR and SR-BI (and other entry factors, not shown) on the host cell surface, thereby triggering a cassette of signaling to facilitate the internalization of HCV virions. HCV infection also induces the expression of SMAD6 and SMAD7, two I-SMADs of the TGF-β signaling pathway via NF-κB regulation. The I-SMADs translocate to the nucleus and transcriptionally activate the expression HSPG core protein and other cholesterol uptake receptors. Increased expression level of heparin sulfate on the cell surface in turn enhances HCV binding. Additionally, the I-SMADs and HSPGs can be induced by BMP6 and BMP7, the ligands in the BMP/TGF-β pathway.
